2-oxopropyl-CoM reductase, carboxylating (EC 1.8.1.5): catalytic mechanism

Xanthobacter autotrophicus is able to grow on short chain aliphatic alkenes using a pathway whereby propylene can be converted into acetoacetate. The thioloxidoreductase/carboxylase enzyme described here catalyses the last step in this pathway, using 2-ketopropyl coenzyme M as a substrate and NADPH as the electron donor. The enzyme contains FAD as a cofactor and displays homology to the thiol oxidoreductase family including glutathione.
Reference protein: 2-oxopropyl-CoM reductase, carboxylating, xecC (Q56839) of Xanthobacter versatilis
Reaction: acetoacetate (CHEBI:13705) + coenzyme M(1-) (CHEBI:58319) + NADP(3-) (CHEBI:58349) => 2-oxopropyl-CoM(1-) (CHEBI:57552) + carbon dioxide (CHEBI:16526) + NADPH(4-) (CHEBI:57783)

Catalytic residues:
- Phe501 (Phe501 in PDB 1mok chain B, CATH 3.30.390.30): electrostatic stabiliser
- His137 (His137 in PDB 1mok chain A, CATH 3.50.50.60): modifies pKa
- Cys82 (Cys82 in PDB 1mok chain A, CATH 3.50.50.60): covalent catalysis
- Cys87 (Cys87 in PDB 1mok chain A, CATH 3.50.50.60): covalent catalysis
- Leu78 (Leu78 in PDB 1mok chain A, CATH 3.50.50.60), main-C: electrostatic stabiliser, modifies pKa

Mechanism proposal 1 (rating 3 of 3): The enzyme forms a disulfide bond from the residue cys 82 to coenzyme M, oxidising the substrate to form an enolactonate intermediate, stabilised by a water molecule activated by His 137 and Leu 78. Subsequent nucleophilic attack from cys 87 forms an intramolecular disulphide, which is in turn reduced by hydride transfer from FAD and ultimately from NADPH. The intramolecular disulphide is protected from hydrolysis by Phe 501, thus stabilising it. The enolactonate intermediate can act as a nucleophile, attacking Carbon dioxide to form acetoacetate.
Step 1. 
References: Structural Basis for CO2Fixation by a Novel Member of the Disulfide Oxidoreductase Family of Enzymes, 2-Ketopropyl-Coenzyme M Oxidoreductase/Carboxylase†,‡ (PMID:12390015); Roles of the Redox-Active Disulfide and Histidine Residues Forming a Catalytic Dyad in Reactions Catalyzed by 2-Ketopropyl Coenzyme M Oxidoreductase/Carboxylase (PMID:21764916); Substitution of a conserved catalytic dyad into 2-KPCC causes loss of carboxylation activity (PMID:27447465)
